# NISHIMURA_AHG2-1_UP

Organism: Arabidopsis thaliana
Source: PlantGSEA

Up- regulated in ahg2-1 (log2 < -1 or log2 >1) (Table S1 PubmedID:19892832)

ABA and salicylic acid (SA) are believed to act antagonistically. We previously reported that an ABA-hypersensitive mutant ahg2-1, which had reduced expression of poly(A)-specific ribonuclease (PARN), exhibited pleiotropic phenotypes including unique enhanced ABA- and SA-sensitive phenotypes. In this study, we characterized the increased SA-sensitive phenotype of this mutant in detail and addressed its relationship with ABA-related and dwarf phenotypes. We found that the ahg2-1 mutant had a high endogenous SA level and an elevated resistance to bacterial pathogens. Double mutant analyses showed that Arabidopsis plants defective in the SA signaling pathway (npr1 and pad4 mutants and nahG transgenic plants) could suppress neither the ABA hypersensitivity nor the dwarf phenotypes. These results indicate that ABA-related, SA-related and dwarf phenotypes of the ahg2-1 mutant are independent of each other. To obtain more insight into the molecular basis of the effect of ahg2-1, microarray analyses were conducted not only for ahg2-1 but also for ahg2sid2 or ahg2abi1 so as to reduce the secondary effects of SA or ABA. The resulting Data indicate that ahg2-1 has a unique gene expression profile, consistent with the novel phenotype of this mutant. Detailed comparison of the expression profiles of up- or down-regulated genes implied that ahg2-1 somehow affects mitochondrial function. Our Data suggest that a partial loss of PARN activity affects ABA, SA and mitochondrial function independently, and that the regulation of mRNA levels is deeply implicated in diverse cellular functions

Genes (168):
ABCA7, ABCB11, ABCB12, ACC2, ADH1, AGL19, AIG1, AOX1A, AT1G03940, AT1G12030, AT1G24090, AT1G30160, AT1G30960, AT1G47400, AT1G50400, AT1G52000, AT1G54020, AT2G03130, AT2G04050, AT2G04070, AT2G07671, AT2G07675, AT2G07676, AT2G07687, AT2G07695,
AT2G07696, AT2G07698, AT2G07707, AT2G07708, AT2G07715, AT2G07718, AT2G07725, AT2G07727, AT2G07734, AT2G07741, AT2G07751, AT2G07777, AT2G21640, AT2G32020, AT2G35480, AT2G37890, AT2G41730, AT2G47010, AT3G05730, AT3G05950, AT3G15357, AT3G16670, AT3G28220, AT3G48640, AT3G49320,
AT4G01390, AT4G33070, AT4G36580, AT5G03350, AT5G05250, AT5G05600, AT5G09570, AT5G10760, AT5G14580, AT5G16930, AT5G26270, AT5G39890, AT5G51440, AT5G54100, AT5G55620, AT5G58840, AT5G60250, AT5G60730, ATMG00040, ATMG00060, ATMG00070, ATMG00220, ATMG00290, ATMG00410, ATMG00490,
ATMG00500, ATMG00513, ATMG00570, ATMG00590, ATMG00640, ATMG00660, ATMG00665, ATMG00690, ATMG00730, ATMG00940, ATMG00960, ATMG01000, ATMG01040, ATMG01090, ATMG01130, ATMG01180, ATMG01200, ATMG01280, atp1, atp6-2, atp8, atp9, ATSDI1, BGL2, BHLH101,
bHLH39, BR6OX2, BTS, CAX3, CBP60G, ccb206, ccmFC, ccmFN1, CDEF1, cox1, cox2, CRF6, CRK4, CSLG3, ERF71, EXPA17, FRO3, GDPD6, GLP4, GMI1, GSTU24, GSTU25, HB1, HCC2, ICL,
IRT1, JRG21, LETM1, LSU2, LURP1, MATR, MBP1, MBP2, NAC13, nad4, nad4L, nad6, nad7, NAS4, NATA1, NDB3, NDB4, NIG1, OPT3, ORG1, PAP1, PBS3, PCC1, PDF1.2, PNP-A,
PR1, PYE, rpl16, rpl2, rps14, rps3, RR16, SIB1, SOT12, SUS4, TAT3, THI2.1, THI2.2, TIM17-1, TOC64-V, TOM7-2, UF3GT, UMAMIT14

Authors: Liming Lai and Xijin Ge
Collection: Literature
